Reaction: dimethylallyl-diphosphate:nonaflavuxanthin dimethylallyltransferase (hydrating, flavuxanthin-forming)
KEGG reaction R12284

Equation:
Dimethylallyl diphosphate + Nonaflavuxanthin + Acceptor + H2O <=> Flavuxanthin + Reduced acceptor + Diphosphate

Compounds:
H2O (C00001, H2O)
Diphosphate (C00013, H4P2O7)
Acceptor (C00028)
Reduced acceptor (C00030)
Dimethylallyl diphosphate (C00235, C5H12O7P2)
Nonaflavuxanthin (C22056, C45H64O)
Flavuxanthin (C22057, C50H72O2)

Substrate-product pairs:
Nonaflavuxanthin / Flavuxanthin (RC02386)

Enzymes:
lycopene elongase/hydratase (flavuxanthin-forming) (EC 2.5.1.149)

Orthologs:
lycopene elongase/hydratase (flavuxanthin-forming) (crtEb, K23155)
